Regulon: NnrR regulon
Species: Agrobacterium tumefaciens str. C58 (Cereon)
Database: RegPrecise 3
Biological process: Denitrification
Effector: Nitric oxide
Regulator family: CRP
Regulator locus tag: Atu4380
Regulog: NnrR - Rhizobiales
Regulator type: Transcription factor
Regulation mode: activator
Size: 18 genes in 8 operons
Method: comparative genomics reconstruction; positions are relative to the first gene's start codon

Regulated operons:
- nirK-nirV-nnrR. Sites: CTTTGCGAACAGGCAAAG at -181 (score 4.8); GTTTGTTCCATCTCAAAT at -95 (score 4.5). Genes: nirK (Atu4382): Copper-containing nitrite reductase (EC 1.7.2.1); nirV (Atu4381): Nitrite reductase accessory protein NirV; nnrR (Atu4380): Nitric oxide-responding transcriptional regulator NnrR, Crp family.
- Atu8040. Site: CTTTGCGGTCGGTCAAAG at -67 (score 5). Genes: Atu8040: bsl3211; hypothetical protein.
- nnrU. Site: CTTTGCGGTCGGTCAAAG at -247 (score 5). Genes: nnrU (Atu4392): NnrU family protein, required for expression of nitric oxide and nitrite reductases (Nir and Nor).
- nnrS. Sites: ATTTGAGATGGAACAAAC at -159 (score 4.5); CTTTGCCTGTTCGCAAAG at -73 (score 4.8). Genes: nnrS (Atu4383): NnrS protein involved in response to NO.
- norE-norF. Site: CTTTGACCGACCGCAAAG at -76 (score 5). Genes: norE (Atu4391): Nitric oxide reductase activation protein NorE; norF (Atu8197): Nitric oxide reductase activation protein NorF.
- nnrX-PF01136-PF01136-Atu4399. Site: CTTTGCGTTCGCTCAAAC at -75 (score 4.9). Genes: nnrX (Atu4396): Putative lipid carrier protein; PF01136 (Atu4397): Putative protease; PF01136 (Atu4398): Putative protease; Atu4399: hypothetical protein.
- ubiD-ubiX. Site: ATTTGCGGCAGCGCAAGG at -20 (score 4.7). Genes: ubiD (Atu4394): 3-polyprenyl-4-hydroxybenzoate carboxy-lyase (EC 4.1.1.-); ubiX (Atu4393): 3-polyprenyl-4-hydroxybenzoate carboxy-lyase UbiX (EC 4.1.1.-).
- norC-norB-norQ-norD. Site: GTTTGCCAAATGGCAAAG at -138 (score 4.9). Genes: norC (Atu4389): Nitric-oxide reductase subunit C (EC 1.7.99.7); norB (Atu4388): Nitric-oxide reductase subunit B (EC 1.7.99.7); norQ (Atu4387): Nitric oxide reductase activation protein NorQ; norD (Atu4386): Nitric oxide reductase activation protein NorD.
